Pathway: dTTP biosynthesis
Organism: Staphylococcus epidermidis (strain ATCC 35984 / DSM 28319 / BCRC 17069 / CCUG 31568 / BM 3577 / RP62A)

Class: Pyrimidine metabolism

Member: Thymidylate synthase, gene thyA1 (SERP1003), UniProt Q5HMP6, EC 2.1.1.45
  dUMP + (6R)-5,10-methylene-5,6,7,8-tetrahydrofolate = 7,8-dihydrofolate + dTMP [RHEA:12104]
  Location: Cytoplasm
  Function: Catalyzes the reductive methylation of 2'-deoxyuridine-5'-monophosphate (dUMP) to 2'-deoxythymidine-5'-monophosphate (dTMP) while utilizing 5,10-methylenetetrahydrofolate (mTHF) as the methyl donor and reductant in the reaction, yielding dihydrofolate (DHF) as a by-product. This enzymatic reaction provides an intracellular de novo source of dTMP, an essential precursor for DNA biosynthesis.
  Evidence for the pathway: by sequence model
